Organism: Mus musculus

Ligands in cell-cell communication lists:
Gnai2 (Guanine nucleotide-binding protein G(i) subunit alpha-2): listed by Cain 2020, LIANA mouse consensus, OmniPath ligrecextra, Skelly 2018; inhibition; PMID 32196115
Gnas (Protein ALEX): listed by Cain 2020, LIANA mouse consensus, OmniPath ligrecextra, Skelly 2018; stimulation; PMID 32196115, 21406690, 9228084
Calm1 (Calmodulin-1): listed by Cain 2020, CellTalkDB, OmniPath ligrecextra; stimulation; PMID 24071896, 10075700, 16258073
Calm2 (Calmodulin-2): listed by Cain 2020, CellTalkDB; PMID 24071896
Calm3 (Calmodulin-3): listed by Cain 2020, CellTalkDB; PMID 24071896

Receptor: Adcy8
Protein name: Adenylate cyclase type 8